Pathway: UDP-N-acetyl-alpha-D-glucosamine biosynthesis
Organism: Rhizorhabdus wittichii (strain DSM 6014 / CCUG 31198 / JCM 15750 / NBRC 105917 / EY 4224 / RW1) (Sphingomonas wittichii)

Class: Nucleotide-sugar biosynthesis

Sub-pathway: N-acetyl-alpha-D-glucosamine 1-phosphate from alpha-D-glucosamine 6-phosphate (route II)
Step 2 of 2: Bifunctional protein GlmU, gene glmU (Swit_4554), UniProt A5VF26, EC 2.7.7.23, 2.3.1.157
  alpha-D-glucosamine 1-phosphate + acetyl-CoA = N-acetyl-alpha-D-glucosamine 1-phosphate + CoA + H(+) [RHEA:13725]
  N-acetyl-alpha-D-glucosamine 1-phosphate + UTP + H(+) = UDP-N-acetyl-alpha-D-glucosamine + diphosphate [RHEA:13509]
  Cofactors: Mg(2+)
  Location: Cytoplasm
  Evidence for the pathway: by sequence model

Sub-pathway: UDP-N-acetyl-alpha-D-glucosamine from N-acetyl-alpha-D-glucosamine 1-phosphate
Step 1 of 1: Bifunctional protein GlmU, gene glmU (Swit_4554), UniProt A5VF26, EC 2.7.7.23, 2.3.1.157
  alpha-D-glucosamine 1-phosphate + acetyl-CoA = N-acetyl-alpha-D-glucosamine 1-phosphate + CoA + H(+) [RHEA:13725]
  N-acetyl-alpha-D-glucosamine 1-phosphate + UTP + H(+) = UDP-N-acetyl-alpha-D-glucosamine + diphosphate [RHEA:13509]
  Cofactors: Mg(2+)
  Location: Cytoplasm
  Evidence for the pathway: by sequence model
